EICOSAPENTAENOYL-ACP (cpd26994) in ModelSEED biochemistry

formula C34H54N3O9PR2S, charge 0; SMILES *[NH2+][C@@H](COP(=O)([O-])OCC(C)(C)[C@@H](O)C(=O)NCCC(=O)NCCSC(=O)CCC/C=C\C/C=C\C/C=C\C/C=C\C/C=C\CC)C(*)=O

Synonyms: an eicosapentaenoyl-[acp]

MetaCyc EICOSAPENTAENOYL-ACP

Formed in:
- ACP + eicosapentaenoyl CoA <=> CoA + EICOSAPENTAENOYL-ACP (rxn23308)
Consumed in:
- Malonyl-acyl-carrierprotein- + EICOSAPENTAENOYL-ACP <=> CO2 + ACP + 3-OXO-EICOSAPENTAENOYL-ACP (rxn23309)